Automatic matches of the figure's words to Homo sapiens gene names (unchecked): FOLH1, MTHFR, MTRR, MTR, COMT

Caption: The folate metabolic pathway. THF: tetrahydrofolate; Met: methionine; SAM: S-adenosylmethionine; SAH: S-adenosyl homocysteine; Hcy: homocysteine.
Paper: Genetic Variation Throughout the Folate Metabolic Pathway Influences Negative Symptom Severity in Schizophrenia. Joshua L. Roffman, et al. Schizophr Bull. 2013 Mar;39(2):330-338. PMC3576161, F1
Pathway figure: Folate metabolic pathway
